MRNA capping in African swine fever virus (isolate Warthog/Namibia/Wart80/1980) (ASFV)

Class: mRNA processing

Member: mRNA-capping enzyme, gene War-111, UniProt P0C994, EC 3.6.1.74, 2.7.7.50, 2.1.1.56
  a 5'-end triphospho-ribonucleoside in mRNA + H2O => a 5'-end diphospho-ribonucleoside in mRNA + phosphate + H(+) [RHEA:67004]
  a 5'-end diphospho-ribonucleoside in mRNA + GTP + H(+) = a 5'-end (5'-triphosphoguanosine)-ribonucleoside in mRNA + diphosphate [RHEA:67012]
  a 5'-end (5'-triphosphoguanosine)-ribonucleoside in mRNA + S-adenosyl-L-methionine = a 5'-end (N(7)-methyl 5'-triphosphoguanosine)-ribonucleoside in mRNA + S-adenosyl-L-homocysteine [RHEA:67008]
  Location: Virion
  Function: Probably catalyzes the second reaction in the mRNA cap formation pathway (By similarity). Forms a covalent complex with GTP (By similarity).
